RUNX2 (runt-related transcription factor 2)
Signalling relations curated in SPIKE. Organism: Homo sapiens.

- Upstream: CEBPB activates (+) RUNX2 by physical interaction [Hata 2005, PMID 15713650]
- Interacts with: SMAD2 [PMID 10531362]; SMAD3 [PMID 10962029]; SMAD6 (Y2H) [PMID 17145710]; SMAD9 (IP) [PMID 16299379]; MEN1 (IP) [PMID 15150273]; SMURF1 (Y2H) [PMID 16299379, 17145710]; AR [PMID 10521447]; KAT6B (IP) [PMID 16713569]